LSM11 (Homo sapiens): relations recorded in Comparative Toxicogenomics Database
Pathway Commons computed the links between genes from records about chemicals. Many just mean that two genes share a chemical or a treatment in the cited papers.

LSM11 has its expression controlled by NOG [PMID 27188386].
LSM11 is affected by 2-palmitoylglycerol [PMID 37199045]; 4,4'-sulfonyldiphenol [PMID 27685785]; Arsenic Trioxide [PMID 20458559]; CGP 52608 [PMID 28238834]; FR900359 [PMID 37730182]; Lactic Acid [PMID 30851411]; N(alpha)-methyl-L-tryptophan [PMID 31054353]; N-methyl-4-phenylpyridinium [PMID 24810058]; benzo[a]pyrene [PMID 32234424]; benzo[a]pyrene diol epoxide I [PMID 20382639]; butanal [PMID 26079696]; cisplatin [PMID 27392435]; coumarin [PMID 35688186]; dorsomorphin [PMID 27188386]; doxorubicin [PMID 29803840]; ethyl methanesulfonate [PMID 23649840]; lead(0) [PMID 28903495]; methyl methanesulfonate [PMID 23649840, 26011545]; naphthoquinone [PMID 23811387]; pentanal [PMID 26079696]; trichostatin A [PMID 28542535]; valproic acid [PMID 23179753, 26272509, 27188386, 29427782]; vorinostat [PMID 27188386].
LSM11 is in a complex with RORA.